Enzyme: Deleted entry
EC 4.1.2.1
Class: Lyases > Carbon-carbon lyases > Aldehyde-lyases

Comment
Deleted entry: hydroxyoxobutyrate aldolase. Now included with EC 4.1.3.16 4-hydroxy-2-oxoglutarate aldolase

History
EC 4.1.2.1 created 1961, deleted 1972
